# Pyridoxal phosphate phosphatase (gene PDXP, UniProt Q96GD0, HMDBP03838, locus 22q12.3); also called PLP phosphatase, Chronophin

Organism: Homo sapiens
EC: 3.1.3.16, 3.1.3.74
Location: Cytoplasmic
General function: Involved in catalytic activity
Specific function: Protein serine phosphatase that dephosphorylates 'Ser-3' in cofilin and probably also dephosphorylates phospho-serine residues in DSTN. Regulates cofilin-dependent actin cytoskeleton reorganization. Required for normal progress through mitosis and normal cytokinesis. Does not dephosphorylate phospho-threonines in LIMK1. Does not dephosphorylate peptides containing phospho-tyrosine. Pyridoxal phosphate phosphatase. Has some activity towards pyridoxal 5'-phosphate (PLP), pyridoxine 5'-phosphate (PMP) and pyridoxine 5'-phosphate (PNP), with a highest activity with PLP followed by PNP.
Domains: Hydrolase (PF00702)

## Reactions
reaction R00173 (experimental data)
O-phospho-L(or D)-serine + Water = L(or D)-serine + Phosphate (experimental data)
reaction R01911 (experimental data)
reaction R02494 (experimental data)

## Associated metabolites
Pyridoxamine; Pyridoxamine 5'-phosphate; Pyridoxal; Pyridoxal 5'-phosphate; Pyridoxine; Pyridoxine 5'-phosphate; Magnesium; Phosphate; Water

## Pathways
Hypophosphatasia (SMP00503); Vitamin B6 Metabolism (SMP00017); Vitamin B6 metabolism (map00750)

## Gene Ontology
Biological process: regulation of cytokinesis; positive regulation of actin filament depolymerization; cellular response to ATP; actin rod assembly; regulation of mitosis; protein dephosphorylation
Cellular component: cytosol; cytoskeleton; ruffle membrane; lamellipodium membrane
Function: hydrolase activity, acting on ester bonds; catalytic activity; hydrolase activity; phosphoric ester hydrolase activity; phosphatase activity
Molecular function: metal ion binding; phosphoserine phosphatase activity; heat shock protein binding; pyridoxal phosphatase activity; phosphoprotein phosphatase activity
Process: metabolic process

## References
PMID 15489334, PMID 10591208, PMID 14522954, PMID 8132548